Organism: Ampulloclitocybe clavipes CBS 126.44
Core enzymes: PT (UbiA)

Genes, in cluster order
- claO (WYC13328.1; 538 aa, -): cytochrome P450 monooxygenase ClaO
- claP (WYC13317.1; 535 aa, -): cytochrome P450 monooxygenase ClaP
- claQ (WYC13318.1; 535 aa, -): cytochrome P450 monooxygenase ClaQ
- claR (WYC13319.1; 537 aa, -): cytochrome P450 monooxygenase ClaR
- claS (WYC13320.1; 313 aa, +): UbiA-like prenyltransferase ClaS
- claT (WYC13321.1; 496 aa, +): cytochrome P450 monooxygenase ClaT
- claY (WYC13322.1; 404 aa, -): hypothetical protein ClaY
- claZ (WYC13323.1; 514 aa, -): hypothetical protein ClaZ
- claU (WYC13324.1; 541 aa, +): cytochrome P450 monooxygenase ClaU
- claV (WYC13325.1; 782 aa, -): transcription factor ClaV
- claW (WYC13326.1; 541 aa, -): cytochrome P450 monooxygenase ClaW
- claX (WYC13327.1; 417 aa, -): truncated laccase ClaX

References: doi:10.1021/acscatal.3c04085

The cluster makes clavilactone A (FunBGCs FBGC00713).